Organism: Staphylococcus aureus (strain COL)

Sub-pathway: D-ribose 5-phosphate from beta-D-ribopyranose
Step 1 of 2: D-ribose pyranase, gene rbsD (SACOL0254), UniProt Q5HJA7, EC 5.4.99.62
  beta-D-ribopyranose = beta-D-ribofuranose [RHEA:25432]
  Location: Cytoplasm
  Evidence for the pathway: by sequence model
Step 2 of 2: Ribokinase, gene rbsK (SACOL0253), UniProt A0A0H2WZY4, EC 2.7.1.15
  D-ribose + ATP = D-ribose 5-phosphate + ADP + H(+) [RHEA:13697] PMID:22198595
  Cofactors: Mg(2+)
  Regulation: Activated by a monovalent cation that binds near, but not in, the active site. The most likely occupant of the site in vivo is potassium. Ion binding induces a conformational change that may alter substrate affinity.
  Location: Cytoplasm
  Evidence for the pathway: by sequence model

Pathway: D-ribose degradation (carbohydrate metabolism) in Staphylococcus aureus (strain COL).
